Sodium Selenite (part 1 of 2)
Mus musculus, Comparative Toxicogenomics Database, MeSH D018038

Sodium Selenite results in decreased expression of mRNA:
- Ablim3, Ankrd26, Apoa1, App, Bmp4, Bnipl, Btla, C1qc, C4bp, Cacnb4, Cask, Cav2, Ccl24, Cd14, Cd180, Cd5, Cd79b, Col1a1, Col27a1, Col2a1, Creb3l4, Ebf1, Egfr, Fermt2, Fzd1, Gab1, Gad1, Gli2, Hoxb1, Igf1, Ins2, Lama2, Lama4, Lep, Lhx5, Lpp, Marchf2, Mbd4, Meis2, Mertk, Mlxipl, Mrc1, Msr1, Muc2, Mybpc2, Ncam1, Neo1, Ngf, Ntrk2, Pcdh10, Pcdh19, Pcdh9, Ppara, Prkcq, Prok2, Serping1, Sox8, Syt1, Syt7, Tbx3, Tlr2, Tnf, Tns3, Tnxb, Unc13a, Wnt3, Zeb2 (PMID 23274088)
- Ifng, Il1b, Ptgs2 (PMID 25187657)
- Ptges, Tbxas1 (PMID 21669866)
- Sod2, Ucp2 (PMID 15650415)
- Bcl2 (PMID 16542727)
- Dnmt3a (PMID 37142062)
- Mapk11 (PMID 17989939)

Sodium Selenite results in increased expression of mRNA:
- Ahrr, Hic1, Nrg1, Olig2, Zfp54 (PMID 23274088)
- Ache, Bax, Fos, Trp53 (PMID 16542727)
- Gclc, Jun, Rela (PMID 18449455)
- Hpgd, Muc2, Retnla (PMID 25187657)
- Arg1, Hpgds (PMID 21669866)
- Casp8, Mapk11 (PMID 19363675)
- Aqp7 (PMID 31419397)
- Casp3 (PMID 17989939)
- Dnmt3b (PMID 37142062)
- Pdx1 (PMID 18538137)
- Nqo1 (PMID 16451816)
- Ptpn1 (PMID 16443359)
- Srebf1 (PMID 28810182)

Sodium Selenite results in increased expression of protein:
- Gper1, H2ax (PMID 37142062)
- Gpx2, Hpgd (PMID 25187657)
- Il1b, Tnf (PMID 10871427)
- Gpx1 (PMID 18481333)
- Hpgds (PMID 21669866)
- Pdx1 (PMID 18538137)
- Mapk11 (PMID 19363675)

Sodium Selenite results in decreased expression of protein:
- Ptges, Tbxas1 (PMID 21669866)
- Sod2, Ucp2 (PMID 15650415)
- Birc2 (PMID 14737004)
- Trp53 (PMID 20659492)

Sodium Selenite results in increased activity of protein:
- Arg1 (PMID 21669866)
- Gpx1 (PMID 16443359)
- Gpx3 (PMID 16952904)
- Gsr (PMID 20620206)
- Txnrd1 (PMID 18215477)

Sodium Selenite results in increased phosphorylation of protein:
- Akt1 (PMID 31419397)

Sodium Selenite results in decreased activity of protein:
- Alad (PMID 12595158)

Sodium Selenite results in decreased localization of protein:
- Prkcd (PMID 14737004)

Sodium Selenite affects the expression of mRNA:
- Ptgis (PMID 21669866)

Sodium Selenite results in decreased methylation of exon:
- Srebf1 (PMID 28810182)

Interactions in context:
- Sodium Selenite promotes the reaction [[Cadmium co-treated with Arsenic co-treated with Mercury co-treated with Diclofenac co-treated with flumequine] results in decreased expression of ABCB11 mRNA] (PMID 38945390)
- [Sodium Selenite results in increased abundance of Selenium] inhibits the reaction [[Vancomycin co-treated with Neomycin co-treated with Ampicillin co-treated with Metronidazole co-treated with Amphotericin B] results in increased expression of ABCC2 mRNA] (PMID 36464106)
- [Sodium Selenite results in increased abundance of Selenium] inhibits the reaction [[Vancomycin co-treated with Neomycin co-treated with Ampicillin co-treated with Metronidazole co-treated with Amphotericin B] results in increased expression of ABCG2 mRNA] (PMID 36464106)
- [Sodium Selenite results in increased abundance of Selenium] inhibits the reaction [[Vancomycin co-treated with Neomycin co-treated with Ampicillin co-treated with Metronidazole co-treated with Amphotericin B] results in decreased expression of ABCG5 mRNA] (PMID 36464106)
- [ptaquiloside co-treated with Sodium Selenite] results in decreased expression of ADGRV1 mRNA (PMID 23274088)
- [ptaquiloside co-treated with Sodium Selenite] results in decreased expression of AEBP1 mRNA (PMID 23274088)
- [ptaquiloside co-treated with Sodium Selenite] results in increased expression of AHRR mRNA (PMID 23274088)
- Sodium Selenite inhibits the reaction [citreoviridin results in decreased phosphorylation of AKT1 protein] (PMID 31419397)
- Mercuric Chloride promotes the reaction [Sodium Selenite results in decreased activity of ALAD protein] (PMID 12595158)
- Sodium Selenite inhibits the reaction [Mercury results in decreased activity of ALAD protein] (PMID 12499120)
- Sodium Selenite promotes the reaction [Mercuric Chloride results in decreased activity of ALAD protein] (PMID 12595158)
- Sodium Selenite inhibits the reaction [Selenium deficiency results in increased expression of ALOX15 protein] (PMID 34970773)
- Sodium Selenite inhibits the reaction [citreoviridin results in decreased expression of AQP7 mRNA] (PMID 31419397)
- 4-benzhydryloxy-1-(3-(1H-tetrazol-5-yl-)-propyl)piperidine inhibits the reaction [Sodium Selenite results in increased activity of ARG1 protein] (PMID 21669866)
- Sodium Selenite inhibits the reaction [citreoviridin results in increased expression of BAX protein] (PMID 31419397)
- Sodium Selenite inhibits the reaction [citreoviridin results in decreased expression of BCL2 protein] (PMID 31419397)
- Sodium Selenite promotes the reaction [Buthionine Sulfoximine results in decreased expression of BCL2 mRNA] (PMID 17989939)
- [ptaquiloside co-treated with Sodium Selenite] results in decreased expression of BMP4 mRNA (PMID 23274088)
- [ptaquiloside co-treated with Sodium Selenite] results in decreased expression of CACNA1C mRNA (PMID 23274088)
- Sodium Selenite promotes the reaction [Buthionine Sulfoximine results in increased expression of CASP3 mRNA] (PMID 17989939)
- [Sodium Selenite co-treated with Cadmium co-treated with Arsenic co-treated with Mercury co-treated with Diclofenac co-treated with flumequine] results in decreased activity of CAT1 protein (PMID 38945390)
- Sodium Selenite promotes the reaction [[Cadmium co-treated with Arsenic co-treated with Mercury co-treated with Diclofenac co-treated with flumequine] results in decreased expression of CAT1 mRNA] (PMID 38945390)
- [ptaquiloside co-treated with Sodium Selenite] results in decreased expression of CCL24 mRNA (PMID 23274088)
- [ptaquiloside co-treated with Sodium Selenite] results in decreased expression of CD226 mRNA (PMID 23274088)
- Sodium Selenite inhibits the reaction [citreoviridin results in increased secretion of [CKM protein binds to CKB protein]] (PMID 31419397)
- [ptaquiloside co-treated with Sodium Selenite] results in decreased expression of COL1A1 mRNA (PMID 23274088)
- [ptaquiloside co-treated with Sodium Selenite] results in decreased expression of COL2A1 mRNA (PMID 23274088)
- [ptaquiloside co-treated with Sodium Selenite] results in decreased expression of COL6A2 mRNA (PMID 23274088)
- [ptaquiloside co-treated with Sodium Selenite] results in decreased expression of CPLX3 mRNA (PMID 23274088)
- [ptaquiloside co-treated with Sodium Selenite] results in decreased expression of CREB3L4 mRNA (PMID 23274088)
- Sodium Selenite inhibits the reaction [Hydrogen Peroxide results in increased expression of CXCL12 mRNA] (PMID 17997286)
- Sodium Selenite inhibits the reaction [cypermethrin results in decreased expression of CYP26B1 mRNA] (PMID 31659573)
- [Sodium Selenite co-treated with Cadmium co-treated with Arsenic co-treated with Mercury co-treated with Diclofenac co-treated with flumequine] results in decreased expression of CYP27A1 mRNA (PMID 38945390)
- [Sodium Selenite results in increased abundance of Selenium] inhibits the reaction [[Vancomycin co-treated with Neomycin co-treated with Ampicillin co-treated with Metronidazole co-treated with Amphotericin B] results in decreased expression of CYP27A1 mRNA] (PMID 36464106)
- Sodium Selenite inhibits the reaction [cypermethrin results in increased expression of CYP2B10 mRNA] (PMID 31659573)
- Sodium Selenite inhibits the reaction [cypermethrin results in increased expression of CYP2J11 mRNA] (PMID 31659573)
- Sodium Selenite inhibits the reaction [cypermethrin results in increased expression of CYP3A13 mRNA] (PMID 31659573)
- Sodium Selenite inhibits the reaction [cypermethrin results in decreased expression of CYP3A44 mRNA] (PMID 31659573)
- Sodium Selenite inhibits the reaction [[Cadmium co-treated with Arsenic co-treated with Mercury co-treated with Diclofenac co-treated with flumequine] results in decreased expression of CYP7A1 mRNA] (PMID 38945390)
- [Sodium Selenite results in increased abundance of Selenium] inhibits the reaction [[Vancomycin co-treated with Neomycin co-treated with Ampicillin co-treated with Metronidazole co-treated with Amphotericin B] results in decreased expression of CYP7A1 mRNA] (PMID 36464106)
- [Sodium Selenite results in increased abundance of Selenium] inhibits the reaction [[Vancomycin co-treated with Neomycin co-treated with Ampicillin co-treated with Metronidazole co-treated with Amphotericin B] results in decreased expression of CYP8B1 mRNA] (PMID 36464106)
- Sodium Selenite inhibits the reaction [cypermethrin results in decreased expression of DHRS9 mRNA] (PMID 31659573)
- [ptaquiloside co-treated with Sodium Selenite] results in decreased expression of EDNRA mRNA (PMID 23274088)
- Sodium Selenite inhibits the reaction [Hydrogen Peroxide results in decreased expression of EGF mRNA] (PMID 17997286)
- Sodium Selenite inhibits the reaction [citreoviridin results in decreased expression of FABP4 mRNA] (PMID 31419397)
- [Sodium Selenite results in increased abundance of Selenium] inhibits the reaction [[Vancomycin co-treated with Neomycin co-treated with Ampicillin co-treated with Metronidazole co-treated with Amphotericin B] results in increased expression of FASN mRNA] (PMID 36464106)
- Sodium Selenite promotes the reaction [Hydrogen Peroxide results in decreased expression of FGFR2 mRNA] (PMID 17997286)
- Buthionine Sulfoximine inhibits the reaction [Sodium Selenite results in increased expression of FOS mRNA] (PMID 18449455)
- Glutathione affects the reaction [Sodium Selenite results in increased expression of FOS mRNA] (PMID 18449455)
- Sodium Selenite promotes the reaction [[Streptozocin co-treated with Dietary Fats] results in decreased phosphorylation of FOXO1 protein] (PMID 26522834)
- [ptaquiloside co-treated with Sodium Selenite] results in decreased expression of FZD1 mRNA (PMID 23274088)
- Sodium Selenite promotes the reaction [[Streptozocin co-treated with Dietary Fats] results in increased expression of G6PC1 mRNA] (PMID 26522834)
- [Sodium Selenite co-treated with Cadmium co-treated with Arsenic co-treated with Mercury co-treated with Diclofenac co-treated with flumequine] results in increased activity of G6PD2 protein (PMID 38945390)
- Sodium Selenite promotes the reaction [[Cadmium co-treated with Arsenic co-treated with Mercury co-treated with Diclofenac co-treated with flumequine] results in decreased expression of GAPDH mRNA] (PMID 38945390)
- [ptaquiloside co-treated with Sodium Selenite] results in decreased expression of GBX2 mRNA (PMID 23274088)
- Sodium Selenite inhibits the reaction [Hydrogen Peroxide results in decreased expression of GDNF mRNA] (PMID 17997286)
- Sodium Selenite inhibits the reaction [Hydrogen Peroxide results in increased expression of GFAP mRNA] (PMID 17997286)
- Sodium Selenite inhibits the reaction [[Cadmium co-treated with Arsenic co-treated with Mercury co-treated with Diclofenac co-treated with flumequine] results in increased expression of GPT protein] (PMID 38945390)
- Sodium Selenite inhibits the reaction [Matrines results in increased expression of GPT protein] (PMID 37716422)
- [Sodium Selenite results in increased abundance of Selenium] inhibits the reaction [[Vancomycin co-treated with Neomycin co-treated with Ampicillin co-treated with Metronidazole co-treated with Amphotericin B] results in increased activity of GPT protein] (PMID 36464106)
- SEPHS1 protein affects the reaction [Sodium Selenite results in increased expression of GPX1 protein] (PMID 21669866)
- Sodium Selenite affects the reaction [GPX1 gene mutant form affects the susceptibility to Paraquat] (PMID 12654481)
- Sodium Selenite inhibits the reaction [Diethylhexyl Phthalate results in decreased activity of GPX1 protein] (PMID 20659492)
- Sodium Selenite inhibits the reaction [mono-(2-ethylhexyl)phthalate results in decreased activity of GPX1 protein] (PMID 20659492)
- Sodium Selenite inhibits the reaction [Streptozocin results in decreased activity of GPX1 protein] (PMID 18789669)
- Sodium Selenite inhibits the reaction [Streptozocin results in decreased expression of GPX1 mRNA] (PMID 18789669)
- Sodium Selenite promotes the reaction [[Cadmium co-treated with Arsenic co-treated with Mercury co-treated with Diclofenac co-treated with flumequine] results in decreased expression of GPX1 mRNA] (PMID 38945390)
- Sodium Selenite promotes the reaction [[Cadmium co-treated with Arsenic co-treated with Mercury co-treated with Diclofenac co-treated with flumequine] results in increased expression of GPX3 mRNA] (PMID 38945390)
- [Sodium Selenite co-treated with Cadmium co-treated with Arsenic co-treated with Mercury co-treated with Diclofenac co-treated with flumequine] results in decreased expression of GPX4 mRNA (PMID 38945390)
- Sodium Selenite inhibits the reaction [Selenium deficiency results in decreased expression of GPX4 protein] (PMID 34970773)
- Sodium Selenite inhibits the reaction [sodium aescinate results in decreased expression of GPX4 protein] (PMID 38364601)
- Methylmercury Compounds inhibits the reaction [Sodium Selenite results in increased activity of GSR protein] (PMID 20620206)
- Sodium Selenite inhibits the reaction [sodium aescinate results in increased expression of HAVCR1] (PMID 38364601)
- [ptaquiloside co-treated with Sodium Selenite] results in decreased expression of HGF mRNA (PMID 23274088)
- [ptaquiloside co-treated with Sodium Selenite] results in increased expression of HIC1 mRNA (PMID 23274088)
- Sodium Selenite inhibits the reaction [[Cadmium co-treated with Arsenic co-treated with Mercury co-treated with Diclofenac co-treated with flumequine] results in increased expression of HMGCR mRNA] (PMID 38945390)
- [Sodium Selenite results in increased abundance of Selenium] inhibits the reaction [[Vancomycin co-treated with Neomycin co-treated with Ampicillin co-treated with Metronidazole co-treated with Amphotericin B] results in increased expression of HMGCR mRNA] (PMID 36464106)
- [Sodium Selenite co-treated with Cadmium co-treated with Arsenic co-treated with Mercury co-treated with Diclofenac co-treated with flumequine] results in increased expression of HMOX1 mRNA (PMID 38945390)
- [ptaquiloside co-treated with Sodium Selenite] results in decreased expression of HOXB1 mRNA (PMID 23274088)
- N-TUTCA2 gene mutant form inhibits the reaction [Sodium Selenite results in increased expression of HPGD mRNA] (PMID 25187657)
- N-TUTCA2 gene mutant form inhibits the reaction [Sodium Selenite results in increased expression of HPGD protein] (PMID 25187657)
- SEPHS2 protein affects the reaction [Sodium Selenite results in increased expression of HPGDS protein] (PMID 21669866)
- Sodium Selenite inhibits the reaction [Lipopolysaccharides results in increased expression of IFNB1 mRNA] (PMID 18279804)
- Sodium Selenite inhibits the reaction [Poly I-C results in increased expression of IFNB1 mRNA] (PMID 18279804)
- N-TUTCA2 gene mutant form inhibits the reaction [Sodium Selenite results in decreased expression of IFNG mRNA] (PMID 25187657)
- Sodium Selenite inhibits the reaction [[Lipopolysaccharides co-treated with IFNG protein] results in increased activity of SP1 protein] (PMID 15650415)
- Sodium Selenite inhibits the reaction [[Lipopolysaccharides co-treated with IFNG protein] results in increased expression of SOD2 mRNA] (PMID 15650415)
- Sodium Selenite inhibits the reaction [[Lipopolysaccharides co-treated with IFNG protein] results in increased expression of UCP2 mRNA] (PMID 15650415)
- Sodium Selenite inhibits the reaction [Streptozocin results in increased expression of IFNG mRNA] (PMID 18789669)
- [ptaquiloside co-treated with Sodium Selenite] results in decreased expression of IGF1 mRNA (PMID 23274088)
- N-TUTCA2 gene mutant form promotes the reaction [Sodium Selenite deficiency results in increased expression of IL1B mRNA] (PMID 25187657)
- Sodium Selenite inhibits the reaction [Streptozocin results in increased expression of IL1B mRNA] (PMID 18789669)
- [ptaquiloside co-treated with Sodium Selenite] results in decreased expression of INHA mRNA (PMID 23274088)
- [Dexamethasone co-treated with INS protein co-treated with TF protein co-treated with Sodium Selenite] results in decreased expression of RUNX2 protein (PMID 32324263)
- [Dexamethasone co-treated with INS protein co-treated with TF protein co-treated with Sodium Selenite] results in decreased expression of SP7 protein (PMID 32324263)
- [Folic Acid co-treated with INS protein co-treated with TF protein co-treated with Sodium Selenite] results in increased expression of RUNX2 mRNA (PMID 32324263)
- [Folic Acid co-treated with INS protein co-treated with TF protein co-treated with Sodium Selenite] results in increased expression of RUNX2 protein (PMID 32324263)
- [Folic Acid co-treated with INS protein co-treated with TF protein co-treated with Sodium Selenite] results in increased expression of SMAD2 mRNA (PMID 32324263)
- [Folic Acid co-treated with INS protein co-treated with TF protein co-treated with Sodium Selenite] results in increased expression of SMAD3 mRNA (PMID 32324263)
- [Folic Acid co-treated with INS protein co-treated with TF protein co-treated with Sodium Selenite] results in increased expression of SOX9 mRNA (PMID 32324263)
- [Folic Acid co-treated with INS protein co-treated with TF protein co-treated with Sodium Selenite] results in increased expression of SP7 protein (PMID 32324263)
- TGFB1 protein affects the reaction [[Dexamethasone co-treated with INS protein co-treated with TF protein co-treated with Sodium Selenite] results in decreased expression of SP7 protein] (PMID 32324263)
- TGFB1 protein inhibits the reaction [[Dexamethasone co-treated with INS protein co-treated with TF protein co-treated with Sodium Selenite] results in decreased expression of RUNX2 protein] (PMID 32324263)
- Sodium Selenite inhibits the reaction [SOD1 gene mutant form inhibits the reaction [Glucose results in increased secretion of INS1 protein]] (PMID 23795780)
- Sodium Selenite promotes the reaction [[Streptozocin co-treated with Dietary Fats] results in increased expression of INS1 protein] (PMID 26522834)
- Sodium Selenite inhibits the reaction [Lipopolysaccharides results in increased activity of IRF3 protein] (PMID 18279804)
- Sodium Selenite inhibits the reaction [Lipopolysaccharides results in increased phosphorylation of IRF3 protein] (PMID 18279804)
- Sodium Selenite inhibits the reaction [Poly I-C results in increased activity of IRF3 protein] (PMID 18279804)
- Sodium Selenite inhibits the reaction [TBK1 protein results in increased activity of IRF3 protein] (PMID 18279804)
- Sodium Selenite inhibits the reaction [TICAM1 protein results in increased activity of IRF3 protein] (PMID 18279804)
- Sodium Selenite promotes the reaction [[Streptozocin co-treated with Dietary Fats] affects the phosphorylation of IRS1 protein] (PMID 26522834)
- Buthionine Sulfoximine inhibits the reaction [Sodium Selenite results in increased expression of JUN mRNA] (PMID 18449455)
- Glutathione affects the reaction [Sodium Selenite results in increased expression of JUN mRNA] (PMID 18449455)
- [ptaquiloside co-treated with Sodium Selenite] results in decreased expression of LAMA2 mRNA (PMID 23274088)
- [Sodium Selenite results in increased abundance of Selenium] inhibits the reaction [[Vancomycin co-treated with Neomycin co-treated with Ampicillin co-treated with Metronidazole co-treated with Amphotericin B] results in increased expression of LDLR mRNA] (PMID 36464106)
- [ptaquiloside co-treated with Sodium Selenite] results in decreased expression of LHX5 mRNA (PMID 23274088)
- [Sodium Selenite results in increased abundance of Selenium] inhibits the reaction [[Vancomycin co-treated with Neomycin co-treated with Ampicillin co-treated with Metronidazole co-treated with Amphotericin B] results in increased expression of LPIN1 mRNA] (PMID 36464106)
- Sodium Selenite inhibits the reaction [citreoviridin results in increased expression of MAP1LC3B protein modified form] (PMID 31419397)
- Sodium Selenite promotes the reaction [[Streptozocin co-treated with Dietary Fats] results in increased phosphorylation of MAP2K4 protein] (PMID 26522834)
- Sodium Selenite promotes the reaction [[Streptozocin co-treated with Dietary Fats] results in increased phosphorylation of MAP3K5 protein] (PMID 26522834)
- Sodium Selenite inhibits the reaction [Buthionine Sulfoximine results in decreased expression of MAPK11 mRNA] (PMID 17989939)
- Sodium Selenite inhibits the reaction [Lipopolysaccharides results in increased phosphorylation of and results in increased activity of MAPK3 protein] (PMID 18481333)
- Sodium Selenite inhibits the reaction [Lipopolysaccharides results in increased phosphorylation of and results in increased activity of MAPK8 protein] (PMID 18481333)
- Sodium Selenite promotes the reaction [[Streptozocin co-treated with Dietary Fats] results in increased phosphorylation of MAPK8 protein] (PMID 26522834)
- Sodium Selenite promotes the reaction [[Streptozocin co-treated with Dietary Fats] results in increased phosphorylation of MAPK9 protein] (PMID 26522834)
- [ptaquiloside co-treated with Sodium Selenite] results in decreased expression of MEIS1 mRNA (PMID 23274088)
